L-lysine biosynthesis via DAP pathway in Streptococcus pneumoniae serotype 19F (strain G54)

Class: Amino-acid biosynthesis

Sub-pathway: (S)-tetrahydrodipicolinate from L-aspartate
Step 3 of 4: 4-hydroxy-tetrahydrodipicolinate synthase, gene dapA (SPG_0941), UniProt B5E4D5, EC 4.3.3.7
  L-aspartate 4-semialdehyde + pyruvate = (2S,4S)-4-hydroxy-2,3,4,5-tetrahydrodipicolinate + H2O + H(+) [RHEA:34171]
  Location: Cytoplasm
  Evidence for the pathway: by sequence model
Step 4 of 4: 4-hydroxy-tetrahydrodipicolinate reductase, gene dapB (SPG_1483), UniProt B5E6K0, EC 1.17.1.8
  (S)-2,3,4,5-tetrahydrodipicolinate + NAD(+) + H2O = (2S,4S)-4-hydroxy-2,3,4,5-tetrahydrodipicolinate + NADH + H(+) [RHEA:35323]
  (S)-2,3,4,5-tetrahydrodipicolinate + NADP(+) + H2O = (2S,4S)-4-hydroxy-2,3,4,5-tetrahydrodipicolinate + NADPH + H(+) [RHEA:35331]
  Location: Cytoplasm
  Evidence for the pathway: by sequence model

Sub-pathway: LL-2,6-diaminopimelate from (S)-tetrahydrodipicolinate (acetylase route)
Step 1 of 3: 2,3,4,5-tetrahydropyridine-2,6-dicarboxylate N-acetyltransferase, gene dapH (SPG_2034), UniProt B5E3A4, EC 2.3.1.89
  (S)-2,3,4,5-tetrahydrodipicolinate + acetyl-CoA + H2O = L-2-acetamido-6-oxoheptanedioate + CoA [RHEA:13085]
  Evidence for the pathway: by sequence model
Step 3 of 3: N-acetyldiaminopimelate deacetylase, gene SPG_2033, UniProt B5E3A3, EC 3.5.1.47
  N-acetyl-(2S,6S)-2,6-diaminopimelate + H2O = (2S,6S)-2,6-diaminopimelate + acetate [RHEA:20405]
  Function: Catalyzes the conversion of N-acetyl-diaminopimelate to diaminopimelate and acetate.
  Evidence for the pathway: by sequence model
